Type: protein
Organism: Homo sapiens

Curated causal relations that act on it:
- MAP3K7 (Mitogen-activated protein kinase kinase kinase 7) up-regulates the activity of [this protein] by phosphorylation at Ser237 (GDIKPYSsSDREFLK).
  Evidence (PMID 29703898; Chlorocebus aethiops, COS cell): Here we report TGF-beta-activated kinase 1 (TAK1) as a key activator of alphaTAT1. TAK1 directly interacts with and phosphorylates alphaTAT1 at Ser237 to critically enhance its catalytic activity

Regulated entity: ATAT1
Identifier: Q5SQI0
Protein name: Alpha-tubulin N-acetyltransferase 1